Ortholog: uncharacterized protein
KEGG ortholog K09719

Functional classification:
  KEGG Orthology (KO) > Not Included in Pathway or Brite > Poorly characterized > Function unknown

Cross-references:
  COG: COG1689
